Olopatadine H1-Antihistamine Blood Vessel Constriction Action Pathway (SMP0175035)

Organism: Homo sapiens
Category: Metabolite Pathway / Drug Action

Summary:
Olopatadine is a histamine H1 antagonist used to treat allergic conjunctivitis and rhinitis. H1-antihistamines interfere with the agonist action of histamine at the H1 receptor and are administered to attenuate inflammatory process in order to treat conditions such as allergic rhinitis, allergic conjunctivitis, and urticaria. H1-antihistamines act on H1 receptors in T-cells to inhibit the immune response, in blood vessels to constrict dilated blood vessels, and in smooth muscles of lungs and intestines to relax those muscles. Allergies causes blood vessel dilation which causes swelling (edema) and fluid leakage. Olopatadine inhibits the H1 histamine receptor on blood vessel endothelial cells. This normally activates the Gq signalling cascade which activates phospholipase C which catalyzes the production of Inositol 1,4,5-trisphosphate (IP3) and Diacylglycerol (DAG). Because of the inhibition, IP3 doesn't activate the release of calcium from the sarcoplasmic reticulum, and DAG doesn't activate the release of calcium into the cytosol of the endothelial cell. This causes a low concentration of calcium in the cytosol, and it, therefore, cannot bind to calmodulin. Calcium bound calmodulin is required for the activation of the calmodulin-binding domain of nitric oxide synthase. The inhibition of nitric oxide synthesis prevents the activation of myosin light chain phosphatase. This causes an accumulation of myosin light chain-phosphate which causes the muscle to contract and the blood vessel to constrict, decreasing the swelling and fluid leakage from the blood vessels caused by allergens.

Proteins:
Protein kinase C alpha type (PRKCA, P17252); Histamine H1 receptor (HRH1, P35367); Nitric oxide synthase, endothelial (NOS3, P29474); Voltage-dependent P/Q-type calcium channel subunit alpha-1A (CACNA1A, O00555); Voltage-dependent L-type calcium channel subunit beta-1 (CACNB1, Q02641); Voltage-dependent calcium channel subunit alpha-2/delta-2 (CACNA2D2, Q9NY47); Inositol 1,4,5-trisphosphate receptor type 1 (ITPR1, Q14643); Myosin light chain 3 (MYL3, P08590); Calmodulin-1 (CALM1, P0DP23); Myosin light chain kinase, smooth muscle (MYLK, Q15746); Phospholipase; Calmodulin

Genes in the diagram:
GNAQ, PLCB1, PPP1CB

Compounds and other labels in the diagram:
Activation; Calcium; Citrulline; diacylglycerol; FAD; Flavin Mononucleotide; Histamine; Hydrogen Ion; Inhibition; Inositol 1,4,5-trisphosphate; L-Arginine; Magnesium; Manganese; NADP; NADPH; Nitric oxide; Olopatadine; Oxygen; Phosphatidylinositol 4,5-bisphosphate; Protein; Tetrahydrobiopterin; Water

References:
PMID 22035879, PMID 7913608, PMID 2174351, PMID 11752352, PMID 2890562, PMID 6701456, PMID 6387510, PMID 1678430, PMID 4074605, PMID 29126136, PMID 6385987, PMID 7925473, PMID 12508121, PMID 3417683, PMID 3357795, PMID 2789520, PMID 1111